SEED subsystem: Biphenyl Degradation

Functional roles, each with the reactions it catalyses.

Acetaldehyde dehydrogenase (EC 1.2.1.10)
  NAD + CoA + Acetaldehyde <=> NADH + Acetyl-CoA + H+ (rxn00171)
4-hydroxy-2-oxovalerate aldolase (EC 4.1.3.-)
  Pyruvate + Acetaldehyde <=> 4-Hydroxy-2-oxovalerate (rxn00540)
2-keto-4-pentenoate hydratase (EC 4.2.1.-)
  H2O + Oxopent-4-enoate <=> 4-Hydroxy-2-oxovalerate (rxn01893)

Class: Metabolism of Aromatic Compounds > Peripheral pathways for catabolism of aromatic compounds